canagliflozin
Type: synthetic organic, approved drug

Targets:
- Sodium/glucose cotransporter 1 [SLC5A1] (inhibitor, inhibition, non-selective; pIC50 6.2; human; PMID 22355316)
- Sodium/glucose cotransporter 2 [SLC5A2] (inhibitor, inhibition, non-selective; pIC50 8.4; human; PMID 22355316)